Text mining of the figure suggests these Homo sapiens genes: TLR5, TLR4, TLR3, TLR9, TLR8, TLR7, TIRAP, MYD88, IRAK4, TRAF6, TRAF3, IRF3, IRF7

Caption: The TLR signaling pathway and downstream effector molecules. Depicted are key TLR molecules, their signaling adaptors and downstream mediators that are essential for TLR signaling and function. The specific molecules in this network that are presently being interrogated as potential therapeutic targets include TLR7/9, MyD88 and IRAK1/4, as discussed in the text.
Paper: Toll-Like Receptor Signaling Pathways—Therapeutic Opportunities. Jiankun Zhu, et al. Mediators Inflamm. 2010;2010:781235. PMC2963142, F1
Pathway figure: TLR signaling pathway and downstream effector molecules
